Possible Homo sapiens genes, matched automatically to the figure's text: CCL24, CST7, FGL2, GAS6, MATN2, IGF2, AREG, TNFSF11

Caption: Treg in cardiomyocyte regeneration. Treg is crucial in the repair of myocardium post-MI in both adult and neonatal mice. One mechanism proposed is the modulation of M2 macrophages, which promote the formation of scar tissue after MI. However, perhaps due to the different subtypes of M2 macrophages identified in neonatal and adult mice in the myocardium, Treg promotes the expression of M2 cytokines by M2 macrophages in adults but suppresses them in neonatal mice post-MI. Another mechanism of promoting myocardium repair is through the production of adenosine from CD39 expressed on Treg cell surface, and adenosine protects cardiomyocytes from apoptosis by activating RISK pathway. Treg can also directly influence the proliferation of cardiomyocytes in neonates and adults after MI. Even though adult cardiomyocytes do not possess inherent regeneration potential unlike neonatal cardiomyocytes, after MI, Treg promotes the proliferation of cardiomyocytes despite the mechanism remains unknown. Several paracrine factors released by Treg have been identified to promote neonatal cardiomyocytes proliferation, and they include CCL24, GAS7, AREG, CSR7, TNFSF11, IL33, FGL2, MATN2, and IGF2.
Paper: An emerging role of regulatory T-cells in cardiovascular repair and regeneration. Tiffany H.W. Fung, et al. Theranostics. 2020;10(20):8924-8938. PMC7415793, F4
Pathway figure: Treg in cardiomyocyte regeneration
